2,2-(2-chlorophenyl-4'-chlorophenyl)-1,1-dichloroethene
Oncorhynchus mykiss, Comparative Toxicogenomics Database, MeSH C054919

2,2-(2-chlorophenyl-4'-chlorophenyl)-1,1-dichloroethene binds to protein:
- ESR1 (PMID 11162928)

Interactions in context:
- 2,2-(2-chlorophenyl-4'-chlorophenyl)-1,1-dichloroethene binds to and results in increased activity of ESR1 protein (PMID 12206426)
